PDE6B: innate immunity interactions
Curated in InnateDB. Organism: Homo sapiens.

PDE6B interacts with EGR1 (physical association; PDE6B dna). chromatin immunoprecipitation assay, prostate cancer cell line, PMID 19032775